acyl-ghrelin
Mus musculus, Comparative Toxicogenomics Database, MeSH C000710987

Effects on cell and tissue processes:
- 1-(6-((3-methoxyestra-1,3,5(10)-trien-17-yl)amino)hexyl)-1H-pyrrole-2,5-dione inhibits the reaction [[acyl-ghrelin affects cellular calcium ion homeostasis] which results in increased abundance of Calcium], in Hypothalamus, Neurons, Intracellular Space (PMID 28877214)
- 3,5-dichloro-N-(1-(2,2-dimethyltetrahydropyran-4-ylmethyl)-4-fluoropiperidin-4-ylmethyl)benzamide inhibits the reaction [[acyl-ghrelin affects cellular calcium ion homeostasis] which results in increased abundance of Calcium], in Hypothalamus, Neurons, Intracellular Space (PMID 28877214)
- 9-phenanthrol inhibits the reaction [[acyl-ghrelin affects cellular calcium ion homeostasis] which results in increased abundance of Calcium], in Hypothalamus, Neurons, Intracellular Space (PMID 28877214)
- ABCC8 protein affects the reaction [Glyburide inhibits the reaction [[acyl-ghrelin affects cellular calcium ion homeostasis] which results in increased abundance of Calcium]], in Hypothalamus, Neurons, Intracellular Space (PMID 28877214)
- acyl-ghrelin affects cellular calcium ion homeostasis, in Hypothalamus, Neurons, Intracellular Space (PMID 28877214)
- [acyl-ghrelin affects cellular calcium ion homeostasis] which results in increased abundance of Calcium, in Hypothalamus, Neurons, Intracellular Space (PMID 28877214)
- Choline inhibits the reaction [[acyl-ghrelin affects cellular calcium ion homeostasis] which results in increased abundance of Calcium], in Hypothalamus, Neurons, Intracellular Space (PMID 28877214)
- dorsomorphin inhibits the reaction [[acyl-ghrelin affects cellular calcium ion homeostasis] which results in increased abundance of Calcium], in Hypothalamus, Neurons, Intracellular Space (PMID 28877214)
- Flufenamic Acid inhibits the reaction [[acyl-ghrelin affects cellular calcium ion homeostasis] which results in increased abundance of Calcium], in Hypothalamus, Neurons, Intracellular Space (PMID 28877214)
- gamma-Aminobutyric Acid inhibits the reaction [[acyl-ghrelin affects cellular calcium ion homeostasis] which results in increased abundance of Calcium], in Hypothalamus, Neurons, Intracellular Space (PMID 28877214)
- Glyburide inhibits the reaction [[acyl-ghrelin affects cellular calcium ion homeostasis] which results in increased abundance of Calcium], in Hypothalamus, Neurons, Intracellular Space (PMID 28877214)
- Mibefradil inhibits the reaction [[acyl-ghrelin affects cellular calcium ion homeostasis] which results in increased abundance of Calcium], in Hypothalamus, Neurons, Intracellular Space (PMID 28877214)
- N-(2-(4-bromocinnamylamino)ethyl)-5-isoquinolinesulfonamide inhibits the reaction [[acyl-ghrelin affects cellular calcium ion homeostasis] which results in increased abundance of Calcium], in Hypothalamus, Neurons, Intracellular Space (PMID 28877214)
- Nickel inhibits the reaction [[acyl-ghrelin affects cellular calcium ion homeostasis] which results in increased abundance of Calcium], in Hypothalamus, Neurons, Intracellular Space (PMID 28877214)
- SNX 482 inhibits the reaction [[acyl-ghrelin affects cellular calcium ion homeostasis] which results in increased abundance of Calcium], in Hypothalamus, Neurons, Intracellular Space (PMID 28877214)
- STO 609 inhibits the reaction [[acyl-ghrelin affects cellular calcium ion homeostasis] which results in increased abundance of Calcium], in Hypothalamus, Neurons, Intracellular Space (PMID 28877214)
- acyl-ghrelin results in increased membrane depolarization, in Hypothalamus, Neurons (PMID 28877214)
- Tetrodotoxin inhibits the reaction [acyl-ghrelin results in increased membrane depolarization], in Hypothalamus, Neurons (PMID 28877214)
